GH-RH(1-29), desaminotyrosyl(1)-ornithyl(12,21)-alpha-aminobutryic acid(15)-norleucyl(27)-aspartyl(28)-agmatine(29)-
organism not stated, Comparative Toxicogenomics Database, MeSH C587256

Interactions in context:
- GH-RH(1-29), desaminotyrosyl(1)-ornithyl(12,21)-alpha-aminobutryic acid(15)-norleucyl(27)-aspartyl(28)-agmatine(29)- binds to and results in increased activity of GHRH protein (PMID 22308467)
